LRP2BP (LRP2 binding protein)
Signalling relations curated in SPIKE. Organism: Homo sapiens.

Interacts with: LRP2 (IP) [PMID 16713569]